# C2b-C4a:N2a+*-*+O4a:N1b-N1b
KEGG reaction class RC00682 (atom-type changes at the reaction centre, the different atoms and the matched atoms)

Substrate-product pairs:
  N-Formimino-L-glutamate / N-Formyl-L-glutamate
  N-Formyl-L-aspartate / N-Formimino-L-aspartate

Reactions:
  N-Formimino-L-glutamate + H2O <=> N-Formyl-L-glutamate + Ammonia (R02286)
  N-Formimino-L-aspartate + H2O <=> N-Formyl-L-aspartate + Ammonia (R03188)

Pathways:
  Histidine metabolism (rn00340)
  Metabolic pathways (rn01100)

Orthologs:
  formimidoylglutamate deiminase [EC:3.5.3.13] (K05603)
